Adck1 (MGI:MGI:1919363)
Organism: Mus musculus
Type: Gene Ontology causal activity model

Annotated activities:
- Adck1 has no recorded molecular function [no data found: GO_REF:0000015]
Other statements:
- Adck1 (located in mitochondrion) [high throughput direct assay: PMID 18614015]